Left side:
- D-serine [D-serine zwitterion] (outside): CHEBI:35247; formula C3H7NO3, charge 0; SMILES [NH3+][C@H](CO)C(=O)[O-]
- 2 x Na(+) [sodium(1+)] (outside): CHEBI:29101; formula Na, charge 1; SMILES [Na+]
Right side:
- D-serine [D-serine zwitterion] (inside): CHEBI:35247; formula C3H7NO3, charge 0; SMILES [NH3+][C@H](CO)C(=O)[O-]
- 2 x Na(+) [sodium(1+)] (inside): CHEBI:29101; formula Na, charge 1; SMILES [Na+]
Reaction SMILES (left to right): [NH3+][C@H](CO)C(=O)[O-].[Na+].[Na+]>>[NH3+][C@H](CO)C(=O)[O-].[Na+].[Na+]
Status: approved, transport across a membrane, chemically balanced.

Enzymes curated in Swiss-Prot (2 proteins, 2 organisms):
- Homo sapiens (Human): SLC5A8, Sodium-coupled monocarboxylate transporter 1 (Q8N695; experimental; PMID:38650461)
- Mus musculus (Mouse): Slc5a8, Sodium-coupled monocarboxylate transporter 1 (Q8BYF6; by similarity)

Literature: PMID:38650461

These participants make up RHEA:68260: D-serine(out) + 2 Na(+)(out) = D-serine(in) + 2 Na(+)(in)
